A compound

[Properties]
Formula: C34H26O8
Exact mass: 562.1628
Mol weight: 562.56

Name of this compound: Albanol A
KEGG compound C08738
Also called: Mulberrofuran G

[Cross-references]
CAS: 87085-00-5
PubChem: 10931
KNApSAcK: C00002392
NIKKAJI: J2.334.163H
